A human signalling or metabolic network element (an asterisk marks a variant)

[Definition]
Gly -- ALAS1/2 >> ALAD >> HMBS >> UROS >> UROD >> CPOX*

[Steps]
1. Gly (Glycine) is processed by ALAS1/2 (ALAS1, ALAS2), then ALAD, then HMBS, then UROS, then UROD.
2. The mutant CPOX* fails to act on the product of UROD.

[Variants]
- 1371v1 (CPOX*)  CPOX deficiency

[Metabolites]
- Glycine (C00037)

[Genes]
- ALAS1; 5'-aminolevulinate synthase 1 (GeneID 211)
- ALAS2; 5'-aminolevulinate synthase 2 (GeneID 212)
- ALAD; aminolevulinate dehydratase (GeneID 210)
- HMBS; hydroxymethylbilane synthase (GeneID 3145)
- UROS; uroporphyrinogen III synthase (GeneID 7390)
- UROD; uroporphyrinogen decarboxylase (GeneID 7389)
- CPOX; coproporphyrinogen oxidase (GeneID 1371)

The network described above: CPOX deficiency in heme biosynthesis
KEGG network element N00604, Homo sapiens
Type: Variant

[Network maps]
- Heme biosynthesis (nt06011)

[Pathways]
- Porphyrin and chlorophyll metabolism (hsa00860)

[Diseases]
- Porphyria (H01763)
- Hepatic porphyria (H00202)

[References]
- Lamoril J et al. Characterization of mutations in the CPO gene in British patients demonstrates absence of genotype-phenotype correlation and identifies relationship between hereditary coproporphyria and harderoporphyria. Am J Hum Genet 68:1130-8 (2001) doi:10.1086/320118
